Hippocalcin-beta2-adaptin complex
Organism: Rattus norvegicus
Source: CORUM 5.0

Subunits:
1. Ap2b1
2. Hpca